Klra9 (MGI:MGI:1321153)
Organism: Mus musculus
Type: Gene Ontology causal activity model

Other statements:
- Klra9 (located in plasma membrane) [PMID 11290784]